Category: Amelogenesis imperfecta local hypoplastic form
Organism: Homo sapiens
Source: DisGeNet, disease

Members (5):
ACP4, AMBN, ENAM, ITGB6, LAMB3